MNXR198927: 1,4-dihydroxy-2-naphthoate octaprenyltransferase

Reaction: diphosphate (MNXM11) + CO2 (MNXM13) + 2 H(+) (MNXM1) + 2-demethylmenaquinol-8 (MNXM558) = octaprenyl diphosphate (MNXM1372304) + 1,4-dihydroxy-2-naphthoate (MNXM552)
Mass and charge balanced.
Compounds:
- diphosphate (MNXM11; chebi:33019), HO7P2, charge -3, SMILES [H]OP(=O)([O-])OP(=O)([O-])[O-]
- CO2 (MNXM13; chebi:16526), CO2, charge 0, SMILES O=C=O
- H(+) (MNXM1; mnx:PROTON), H, charge 1, SMILES [H+]
- 2-demethylmenaquinol-8 (MNXM558; chebi:61873), C50H72O2, charge 0, SMILES CC(C)=CCC/C(C)=C/CC/C(C)=C/CC/C(C)=C/CC/C(C)=C/CC/C(C)=C/CC/C(C)=C/CC/C(C)=C/CC1=CC(O)=C2C=CC=CC2=C1O
- octaprenyl diphosphate (MNXM1372304; chebi:53045), C40H68O7P2, charge 0, SMILES CC(C)=CCCC(C)=CCCC(C)=CCCC(C)=CCCC(C)=CCCC(C)=CCCC(C)=CCCC(C)=CCOP(=O)(O)OP(=O)(O)O
- 1,4-dihydroxy-2-naphthoate (MNXM552; chebi:11173), C11H7O4, charge -1, SMILES O=C([O-])C1=C(O)C2=C(C=CC=C2)C(O)=C1
EC numbers: 2.5.1.74 (1,4-dihydroxy-2-naphthoate polyprenyltransferase)

The same reaction in each source database:
- BiGG DHNAOT4 (1,4-dihydroxy-2-naphthoate octaprenyltransferase): 2-Demethylmenaquinol 8 + CO2 CO2 + Diphosphate = 1,4-Dihydroxy-2-naphthoate + H+ + All-trans-Octaprenyl diphosphate
- VMH DHNAOT4: h + all-trans-Octaprenyl diphosphate + 1,4-Dihydroxy-2-naphthoate => Carbon dioxide + Diphosphate + 2-Demethylmenaquinol 8
